Pathway figure: SFRP5 inhibits melanin synthesis of melanocytes in vitiligo by suppressing the Wnt/Beta-catenin signaling
Paper: SFRP5 inhibits melanin synthesis of melanocytes in vitiligo by suppressing the Wnt/β-catenin signaling. Dao-Pei Zou, et al. Genes Dis. 2021 Sep;8(5):677-688. PMC8278527, F7
Candidate Homo sapiens genes, from OCR of the figure and alias matching: LRP6, LRP5, CTNNB1, APC, GSK3B, MITF, SFRP5

Caption: Wnt/β-catenin signaling pathway regulates melanogenesis of melanocytes. The expression of SFRP5 is increased in vitiligo melanocytes compared with normal melanocytes. In normal melanocytes, overexpression of SFRP5 inhibits the Wnts and then reduces the accumulation of β-catenin in the cytoplasm, subsequently reduces β-catenin entering the nucleus. We use SKL2001 to activate β-catenin, increase its entry into the nucleus, and then proceed nuclear translocation to start the transcription and translation of downstream target genes. In vitiligo melanocytes, We knock down the SFRP5, then the Wnt signaling pathway is activated, β-catenin accumulates in the cytoplasm, subsequently enters the nucleus, nuclear translocation occurs, and transcription and translation of downstream target genes are initiated.
